Organism: Homo sapiens

Complexes listed under this subunit:
1. [this subunit] x2 [PDB; PDB:7kg4, PDB:3op8]

Subunit: APOH